MNXR200399: reaction in the MetaNetX namespace

Reaction: diphosphate (MNXM11) + (D-tryptophanyl)adenylate (MNXM1560075) = D-tryptophan (MNXM1373) + H(+) (MNXM1) + ATP (MNXM3)
Mass and charge balanced.

The same reaction in each source database:
- MetaCyc RXN-23931: D-tryptophan + ATP + H+ => (D-tryptophanyl)adenylate + diphosphate
